A compound

[Properties]
  Formula: C12H20N4O3
  Exact mass: 268.1535
  Mol weight: 268.31

This compound is Histidylleucine.
KEGG compound C05010
Also called: N-L-Histidyl-L-leucin; His-Leu

[Cross-references]
  CAS: 7763-65-7
  PubChem: 7493
  ChEBI: 174536 5729
  NIKKAJI: J151.040A
